PLD2 (Homo sapiens): relations recorded in PhosphoSitePlus

PLD2 has its phosphorylation controlled by AKT1 [PMID 18006275]; CDK5 [PMID 15979581, 18625302, 21712546, 24117733, 24719451, 27251275]; EGFR [PMID 9837959, 11459228, 19715678, 20176813, 20647543]; JAK3 [PMID 19715678, 20176813, 21414324, 23378025, 26124282]; PRKCA [PMID 15979581]; PRKCD [PMID 20733000]; SRC [PMID 19715678, 20176813].
PLD2 has its state changed by PRKCA [PMID 12446727, 15979581, 16873675]; PRKCD [PMID 20733000].